COPS7A (COP9 constitutive photomorphogenic homolog subunit 7A (Arabidopsis))
Signalling relations curated in SPIKE. Organism: Homo sapiens.

Member of: COP9 (complex)
Upstream: ATM regulates (effect not stated) COPS7A by phosphorylation [Matsuoka 2007, PMID 17525332]
Interacts with: PPBP (IP) [PMID 16169070]; TOM1L1 (IP) [PMID 16169070]